MNXR195531: reaction in the MetaNetX namespace

Reaction: 4-carboxy-2-hydroxy-cis,cis-muconate = 4-Carboxy-2-hydroxyhexa-2,4-dienedioate
Mass and charge balanced.

The same reaction in each source database:
- ModelSEED rxn48486: CPD-185 = 4-Carboxy-2-hydroxy-cis,cis-muconate
